dihydroorotate dehydrogenase (NAD(+))
Rhea reaction RHEA:13513

Enzyme classification: EC 1.3.1.14, dihydroorotate dehydrogenase (NAD(+))
Equation: (S)-dihydroorotate + NAD(+) = orotate + NADH + H(+)
Left side:
- (S)-dihydroorotate: CHEBI:30864; formula C5H5N2O4, charge -1; SMILES O=C1C[C@@H](C(=O)[O-])NC(=O)N1
- NAD(+) [NAD(1−)]: CHEBI:57540; formula C21H26N7O14P2, charge -1; SMILES NC(=O)c1ccc[n+]([C@@H]2O[C@H](COP(=O)([O-])OP(=O)([O-])OC[C@H]3O[C@@H](n4cnc5c(N)ncnc54)[C@H](O)[C@@H]3O)[C@@H](O)[C@H]2O)c1
Right side:
- orotate: CHEBI:30839; formula C5H3N2O4, charge -1; SMILES O=C([O-])c1cc(=O)[nH]c(=O)[nH]1
- NADH [NADH(2−)]: CHEBI:57945; formula C21H27N7O14P2, charge -2; SMILES NC(=O)C1=CN([C@@H]2O[C@H](COP(=O)([O-])OP(=O)([O-])OC[C@H]3O[C@@H](n4cnc5c(N)ncnc54)[C@H](O)[C@@H]3O)[C@@H](O)[C@H]2O)C=CC1
- H(+) [hydron]: CHEBI:15378; formula H, charge 1; SMILES [H+]
Reaction SMILES (left to right): O=C1C[C@@H](C(=O)[O-])NC(=O)N1.NC(=O)C1=CC=C[N+]([C@@H]2O[C@H](COP(=O)([O-])OP(=O)([O-])OC[C@H]3O[C@@H](N4C=NC5=C4N=CN=C5N)[C@H](O)[C@@H]3O)[C@@H](O)[C@H]2O)=C1>>O=C1C=C(C(=O)[O-])NC(=O)N1.NC(=O)C1=CN([C@@H]2O[C@H](COP(=O)([O-])OP(=O)([O-])OC[C@H]3O[C@@H](N4C=NC5=C4N=CN=C5N)[C@H](O)[C@@H]3O)[C@@H](O)[C@H]2O)C=CC1.[H+]
Status: approved, chemically balanced.
Gene Ontology function: GO:0004589 dihydroorotate dehydrogenase (NAD+) activity
Cross-references: MetaCyc OROTATE-REDUCTASE-NADH-RXN; KEGG R01869
Specific form of: (S)-dihydroorotate + A = orotate + AH2 (RHEA:18073)

Enzymes curated in Swiss-Prot (98 proteins, 98 organisms):
- Bacillus subtilis (strain 168): pyrD, Dihydroorotate dehydrogenase B (NAD(+)), catalytic subunit (P25996; experimental; PMID:10545205)
- Enterococcus faecalis (strain ATCC 700802 / V583): pyrDB, Dihydroorotate dehydrogenase B (NAD(+)), catalytic subunit (P0DH74; experimental; PMID:10529184)
- Lactococcus lactis subsp. cremoris (strain MG1363): pyrDB, Dihydroorotate dehydrogenase B (NAD(+)), catalytic subunit (P54322; experimental; PMID:8021180, PMID:8910599)
- Alkaliphilus metalliredigens (strain QYMF): pyrD, Dihydroorotate dehydrogenase B (NAD(+)), catalytic subunit (A6TVS0)
- Alkaliphilus oremlandii (strain OhILAs) (Clostridium oremlandii (strain OhILAs)): pyrD, Dihydroorotate dehydrogenase B (NAD(+)), catalytic subunit (A8MIU4)
- Anoxybacillus flavithermus (strain DSM 21510 / WK1): pyrD, Dihydroorotate dehydrogenase B (NAD(+)), catalytic subunit (B7GFA1)
- Archaeoglobus fulgidus (strain ATCC 49558 / DSM 4304 / JCM 9628 / NBRC 100126 / VC-16): pyrD, Dihydroorotate dehydrogenase B (NAD(+)), catalytic subunit (O29513)
- Azobacteroides pseudotrichonymphae genomovar. CFP2: pyrD, Dihydroorotate dehydrogenase B (NAD(+)), catalytic subunit (B6YRL9)
- Bacillus anthracis: pyrD, Dihydroorotate dehydrogenase B (NAD(+)), catalytic subunit (Q81WF4)
- Bacillus anthracis (strain A0248): pyrD, Dihydroorotate dehydrogenase B (NAD(+)), catalytic subunit (C3P654)
- Bacillus anthracis (strain CDC 684 / NRRL 3495): pyrD, Dihydroorotate dehydrogenase B (NAD(+)), catalytic subunit (C3L742)
- Bacillus caldolyticus: pyrD, Dihydroorotate dehydrogenase B (NAD(+)), catalytic subunit (P46539)
- Bacillus cereus (strain 03BB102): pyrD, Dihydroorotate dehydrogenase B (NAD(+)), catalytic subunit (C1EPP8)
- Bacillus cereus (strain AH187): pyrD, Dihydroorotate dehydrogenase B (NAD(+)), catalytic subunit (B7HLL8)
- Bacillus cereus (strain AH820): pyrD, Dihydroorotate dehydrogenase B (NAD(+)), catalytic subunit (B7JJX1)
- Bacillus cereus (strain ATCC 10987 / NRS 248): pyrD, Dihydroorotate dehydrogenase B (NAD(+)), catalytic subunit (Q732I5)
- Bacillus cereus (strain ATCC 14579 / DSM 31 / CCUG 7414 / JCM 2152 / NBRC 15305 / NCIMB 9373 / NCTC 2599 / NRRL B-3711): pyrD, Dihydroorotate dehydrogenase B (NAD(+)), catalytic subunit (Q819S5)
- Bacillus cereus (strain B4264): pyrD, Dihydroorotate dehydrogenase B (NAD(+)), catalytic subunit (B7H6M0)
- Bacillus cereus (strain G9842): pyrD, Dihydroorotate dehydrogenase B (NAD(+)), catalytic subunit (B7IUP4)
- Bacillus cereus (strain Q1): pyrD, Dihydroorotate dehydrogenase B (NAD(+)), catalytic subunit (B9IVW1)
- Bacillus cereus (strain ZK / E33L): pyrD, Dihydroorotate dehydrogenase B (NAD(+)), catalytic subunit (Q636E2)
- Bacillus cytotoxicus (strain DSM 22905 / CIP 110041 / 391-98 / NVH 391-98): pyrD, Dihydroorotate dehydrogenase B (NAD(+)), catalytic subunit (A7GRK9)
- Bacillus mycoides (strain KBAB4) (Bacillus weihenstephanensis): pyrD, Dihydroorotate dehydrogenase B (NAD(+)), catalytic subunit (A9VTC4)
- Bacillus pumilus (strain SAFR-032): pyrD, Dihydroorotate dehydrogenase B (NAD(+)), catalytic subunit (A8FD19)
- Bacillus thuringiensis (strain Al Hakam): pyrD, Dihydroorotate dehydrogenase B (NAD(+)), catalytic subunit (A0RHQ6)
- Bacillus thuringiensis subsp. konkukian (strain 97-27): pyrD, Dihydroorotate dehydrogenase B (NAD(+)), catalytic subunit (Q6HET0)
- Bacillus velezensis (strain DSM 23117 / BGSC 10A6 / LMG 26770 / FZB42) (Bacillus amyloliquefaciens subsp. plantarum): pyrD, Dihydroorotate dehydrogenase B (NAD(+)), catalytic subunit (A7Z4H4)
- Bacteroides fragilis (strain ATCC 25285 / DSM 2151 / CCUG 4856 / JCM 11019 / LMG 10263 / NCTC 9343 / Onslow / VPI 2553 / EN-2): pyrD, Dihydroorotate dehydrogenase B (NAD(+)), catalytic subunit (Q5LCI2)
- Bacteroides fragilis (strain YCH46): pyrD, Dihydroorotate dehydrogenase B (NAD(+)), catalytic subunit (Q64TN0)
- Bacteroides thetaiotaomicron (strain ATCC 29148 / DSM 2079 / JCM 5827 / CCUG 10774 / NCTC 10582 / VPI-5482 / E50): pyrD, Dihydroorotate dehydrogenase B (NAD(+)), catalytic subunit (Q8A9C3)
- Brachyspira hyodysenteriae (strain ATCC 49526 / WA1): pyrD, Dihydroorotate dehydrogenase B (NAD(+)), catalytic subunit (C0QYH6)
- Caldanaerobacter subterraneus subsp. tengcongensis (strain DSM 15242 / JCM 11007 / NBRC 100824 / MB4) (Thermoanaerobacter tengcongensis): pyrD, Dihydroorotate dehydrogenase B (NAD(+)), catalytic subunit (Q8R9R7)
- Caldicellulosiruptor bescii (strain ATCC BAA-1888 / DSM 6725 / KCTC 15123 / Z-1320) (Anaerocellum thermophilum): pyrD, Dihydroorotate dehydrogenase B (NAD(+)), catalytic subunit (B9MS26)
- Caldicellulosiruptor saccharolyticus (strain ATCC 43494 / DSM 8903 / Tp8T 6331): pyrD, Dihydroorotate dehydrogenase B (NAD(+)), catalytic subunit (A4XKT6)
- Carboxydothermus hydrogenoformans (strain ATCC BAA-161 / DSM 6008 / Z-2901): pyrD, Dihydroorotate dehydrogenase B (NAD(+)), catalytic subunit (Q3AC05)
- Citrifermentans bemidjiense (strain ATCC BAA-1014 / DSM 16622 / JCM 12645 / Bem) (Geobacter bemidjiensis): pyrD, Dihydroorotate dehydrogenase B (NAD(+)), catalytic subunit (B5EFU4)
- Clostridioides difficile (strain 630) (Peptoclostridium difficile): pyrD, Dihydroorotate dehydrogenase B (NAD(+)), catalytic subunit (Q18CS6)
- Cutibacterium acnes (strain DSM 16379 / KPA171202) (Propionibacterium acnes): pyrD, Dihydroorotate dehydrogenase B (NAD(+)), catalytic subunit (Q6A912)
- Desulforamulus reducens (strain ATCC BAA-1160 / DSM 100696 / MI-1) (Desulfotomaculum reducens): pyrD, Dihydroorotate dehydrogenase B (NAD(+)), catalytic subunit (A4J560; by similarity)
- Desulforudis audaxviator (strain MP104C): pyrD, Dihydroorotate dehydrogenase B (NAD(+)), catalytic subunit (B1I4M6)
- Endomicrobium trichonymphae: pyrD, Dihydroorotate dehydrogenase B (NAD(+)), catalytic subunit (B1GYY3)
- Enterococcus faecalis (strain ATCC 47077 / OG1RF): pyrDB, Dihydroorotate dehydrogenase B (NAD(+)), catalytic subunit (F2MMN9)
- Exiguobacterium artemiae (strain DSM 17290 / CCUG 55495 / CIP 109462 / JCM 13490 / 255-15) (Exiguobacterium sibiricum): pyrD, Dihydroorotate dehydrogenase B (NAD(+)), catalytic subunit (B1YIR7)
- Fusobacterium nucleatum subsp. nucleatum (strain ATCC 25586 / DSM 15643 / BCRC 10681 / CIP 101130 / JCM 8532 / KCTC 2640 / LMG 13131 / VPI 4355): pyrD, Dihydroorotate dehydrogenase B (NAD(+)), catalytic subunit (Q8RG85)
- Geobacillus kaustophilus (strain HTA426): pyrD, Dihydroorotate dehydrogenase B (NAD(+)), catalytic subunit (Q5L0U1)
- Geobacillus sp. (strain WCH70): pyrD, Dihydroorotate dehydrogenase B (NAD(+)), catalytic subunit (C5D8Q2)
- Geobacillus thermodenitrificans (strain NG80-2): pyrD, Dihydroorotate dehydrogenase B (NAD(+)), catalytic subunit (A4IM35)
- Geobacter metallireducens (strain ATCC 53774 / DSM 7210 / GS-15): pyrD, Dihydroorotate dehydrogenase B (NAD(+)), catalytic subunit (Q39UK4)
- Geobacter sp. (strain M21): pyrD, Dihydroorotate dehydrogenase B (NAD(+)), catalytic subunit (C6E6N2)
- Geobacter sulfurreducens (strain ATCC 51573 / DSM 12127 / PCA): pyrD, Dihydroorotate dehydrogenase B (NAD(+)), catalytic subunit (Q74CB9)
- Geotalea daltonii (strain DSM 22248 / JCM 15807 / FRC-32) (Geobacter daltonii): pyrD, Dihydroorotate dehydrogenase B (NAD(+)), catalytic subunit (B9M211)
- Geotalea uraniireducens (strain Rf4) (Geobacter uraniireducens): pyrD, Dihydroorotate dehydrogenase B (NAD(+)), catalytic subunit (A5G3H0)
- Halalkalibacterium halodurans (strain ATCC BAA-125 / DSM 18197 / FERM 7344 / JCM 9153 / C-125) (Bacillus halodurans): pyrD, Dihydroorotate dehydrogenase B (NAD(+)), catalytic subunit (Q9K9W1)
- Heliobacterium modesticaldum (strain ATCC 51547 / Ice1): pyrD, Dihydroorotate dehydrogenase B (NAD(+)), catalytic subunit (B0TGQ8)
- Lachnoclostridium phytofermentans (strain ATCC 700394 / DSM 18823 / ISDg) (Clostridium phytofermentans): pyrD, Dihydroorotate dehydrogenase B (NAD(+)), catalytic subunit (A9KKR5)
- Lactococcus lactis subsp. lactis (strain IL1403) (Streptococcus lactis): pyrDB, Dihydroorotate dehydrogenase B (NAD(+)), catalytic subunit (Q9CFW8)
- Latilactobacillus sakei subsp. sakei (strain 23K) (Lactobacillus sakei subsp. sakei): pyrD, Dihydroorotate dehydrogenase B (NAD(+)), catalytic subunit (Q38X22)
- Listeria innocua serovar 6a (strain ATCC BAA-680 / CLIP 11262): pyrD, Dihydroorotate dehydrogenase B (NAD(+)), catalytic subunit (Q92AH5)
- Listeria monocytogenes serotype 4a (strain HCC23): pyrD, Dihydroorotate dehydrogenase B (NAD(+)), catalytic subunit (B8DDR9)
- Listeria monocytogenes serotype 4b (strain CLIP80459): pyrD, Dihydroorotate dehydrogenase B (NAD(+)), catalytic subunit (C1KWD2)
- Listeria monocytogenes serotype 4b (strain F2365): pyrD, Dihydroorotate dehydrogenase B (NAD(+)), catalytic subunit (Q71YI3)
- Listeria monocytogenes serovar 1/2a (strain ATCC BAA-679 / EGD-e): pyrD, Dihydroorotate dehydrogenase B (NAD(+)), catalytic subunit (Q8Y667)
- Listeria welshimeri serovar 6b (strain ATCC 35897 / DSM 20650 / CCUG 15529 / CIP 8149 / NCTC 11857 / SLCC 5334 / V8): pyrD, Dihydroorotate dehydrogenase B (NAD(+)), catalytic subunit (A0AJT8)
- Malacoplasma penetrans (strain HF-2) (Mycoplasma penetrans): pyrD, Dihydroorotate dehydrogenase B (NAD(+)), catalytic subunit (Q8EUY2)
- Maridesulfovibrio salexigens (strain ATCC 14822 / DSM 2638 / NCIMB 8403 / VKM B-1763) (Desulfovibrio salexigens): pyrD, Dihydroorotate dehydrogenase B (NAD(+)), catalytic subunit (C6BW12)
- Methanocaldococcus jannaschii (strain ATCC 43067 / DSM 2661 / JAL-1 / JCM 10045 / NBRC 100440) (Methanococcus jannaschii): pyrD, Dihydroorotate dehydrogenase B (NAD(+)), catalytic subunit (Q58070)
- Methanocella arvoryzae (strain DSM 22066 / NBRC 105507 / MRE50): pyrD, Dihydroorotate dehydrogenase B (NAD(+)), catalytic subunit (Q0W8E1)
- Methanopyrus kandleri (strain AV19 / DSM 6324 / JCM 9639 / NBRC 100938): pyrD, Dihydroorotate dehydrogenase B (NAD(+)), catalytic subunit (Q8TXU6)
- Methanosarcina acetivorans (strain ATCC 35395 / DSM 2834 / JCM 12185 / C2A): pyrD, Dihydroorotate dehydrogenase B (NAD(+)), catalytic subunit (Q8TT55)
- Methanosarcina mazei (strain ATCC BAA-159 / DSM 3647 / Goe1 / Go1 / JCM 11833 / OCM 88) (Methanosarcina frisia): pyrD, Dihydroorotate dehydrogenase B (NAD(+)), catalytic subunit (Q8PW56)
- Methanothermobacter thermautotrophicus (strain ATCC 29096 / DSM 1053 / JCM 10044 / NBRC 100330 / Delta H) (Methanobacterium thermoautotrophicum): pyrD, Dihydroorotate dehydrogenase B (NAD(+)), catalytic subunit (O27281)
- Natranaerobius thermophilus (strain ATCC BAA-1301 / DSM 18059 / JW/NM-WN-LF): pyrD, Dihydroorotate dehydrogenase B (NAD(+)), catalytic subunit (B2A2U4)
- Oceanobacillus iheyensis (strain DSM 14371 / CIP 107618 / JCM 11309 / KCTC 3954 / HTE831): pyrD, Dihydroorotate dehydrogenase B (NAD(+)), catalytic subunit (Q8CWG1)
- Parabacteroides distasonis (strain ATCC 8503 / DSM 20701 / CIP 104284 / JCM 5825 / NCTC 11152): pyrD, Dihydroorotate dehydrogenase B (NAD(+)), catalytic subunit (A6LB11)
- Pelobacter propionicus (strain DSM 2379 / NBRC 103807 / OttBd1): pyrD, Dihydroorotate dehydrogenase B (NAD(+)), catalytic subunit (A1ASB3)
- Petrotoga mobilis (strain DSM 10674 / SJ95): pyrD, Dihydroorotate dehydrogenase B (NAD(+)), catalytic subunit (A9BJH4)
- Phocaeicola vulgatus (strain ATCC 8482 / DSM 1447 / JCM 5826 / CCUG 4940 / NBRC 14291 / NCTC 11154) (Bacteroides vulgatus): pyrD, Dihydroorotate dehydrogenase B (NAD(+)), catalytic subunit (A6L5H1)
- Porphyromonas gingivalis (strain ATCC BAA-308 / W83): pyrD, Dihydroorotate dehydrogenase B (NAD(+)), catalytic subunit (Q7MVJ6)
- Pyrococcus abyssi (strain GE5 / Orsay): pyrD, Dihydroorotate dehydrogenase B (NAD(+)), catalytic subunit (Q9V0Y6)
- Pyrococcus furiosus (strain ATCC 43587 / DSM 3638 / JCM 8422 / Vc1): pyrD, Dihydroorotate dehydrogenase B (NAD(+)), catalytic subunit (Q8U0P6)
- Pyrococcus horikoshii (strain ATCC 700860 / DSM 12428 / JCM 9974 / NBRC 100139 / OT-3): pyrD, Dihydroorotate dehydrogenase B (NAD(+)), catalytic subunit (O59185)
- Saccharolobus solfataricus (strain ATCC 35092 / DSM 1617 / JCM 11322 / P2) (Sulfolobus solfataricus): pyrD, Dihydroorotate dehydrogenase B (NAD(+)), catalytic subunit (Q9UX04)
- Shouchella clausii (strain KSM-K16) (Alkalihalobacillus clausii): pyrD, Dihydroorotate dehydrogenase B (NAD(+)), catalytic subunit (Q5WFJ4)
- Solidesulfovibrio magneticus (strain ATCC 700980 / DSM 13731 / RS-1) (Desulfovibrio magneticus): pyrD, Dihydroorotate dehydrogenase B (NAD(+)), catalytic subunit (C4XPD6)
- Staphylococcus carnosus (strain TM300): pyrD, Dihydroorotate dehydrogenase B (NAD(+)), catalytic subunit (B9DPN4)
- Streptococcus pneumoniae (strain ATCC BAA-255 / R6): pyrDB, Dihydroorotate dehydrogenase B (NAD(+)), catalytic subunit (Q8DQ37)
- Streptococcus pneumoniae serotype 4 (strain ATCC BAA-334 / TIGR4): pyrDB, Dihydroorotate dehydrogenase B (NAD(+)), catalytic subunit (Q97R65)
- Sulfolobus acidocaldarius (strain ATCC 33909 / DSM 639 / JCM 8929 / NBRC 15157 / NCIMB 11770): pyrD, Dihydroorotate dehydrogenase B (NAD(+)), catalytic subunit (O08358)
- Syntrophomonas wolfei subsp. wolfei (strain DSM 2245B / Goettingen): pyrD, Dihydroorotate dehydrogenase B (NAD(+)), catalytic subunit (Q0AXG6)
- Thermoanaerobacter pseudethanolicus (strain ATCC 33223 / 39E) (Clostridium thermohydrosulfuricum): pyrD, Dihydroorotate dehydrogenase B (NAD(+)), catalytic subunit (B0KA32)
- Thermoanaerobacter sp. (strain X514): pyrD, Dihydroorotate dehydrogenase B (NAD(+)), catalytic subunit (B0K2E5)
- Thermococcus kodakarensis (strain ATCC BAA-918 / JCM 12380 / KOD1) (Pyrococcus kodakaraensis (strain KOD1)): pyrD, Dihydroorotate dehydrogenase B (NAD(+)), catalytic subunit (Q5JHR7)
- Thermodesulfovibrio yellowstonii (strain ATCC 51303 / DSM 11347 / YP87): pyrD, Dihydroorotate dehydrogenase B (NAD(+)), catalytic subunit (B5YJH1)
- Thermoplasma acidophilum (strain ATCC 25905 / DSM 1728 / JCM 9062 / NBRC 15155 / AMRC-C165): pyrD, Dihydroorotate dehydrogenase B (NAD(+)), catalytic subunit (Q9HL35)
- Thermoplasma volcanium (strain ATCC 51530 / DSM 4299 / JCM 9571 / NBRC 15438 / GSS1): pyrD, Dihydroorotate dehydrogenase B (NAD(+)), catalytic subunit (Q979G6)
- Thermotoga maritima (strain ATCC 43589 / DSM 3109 / JCM 10099 / NBRC 100826 / MSB8): pyrD, Dihydroorotate dehydrogenase B (NAD(+)), catalytic subunit (Q9WYG8)
- Thermotoga petrophila (strain ATCC BAA-488 / DSM 13995 / JCM 10881 / RKU-1): pyrD, Dihydroorotate dehydrogenase B (NAD(+)), catalytic subunit (A5IK84)
- Trichlorobacter lovleyi (strain ATCC BAA-1151 / DSM 17278 / SZ) (Geobacter lovleyi): pyrD, Dihydroorotate dehydrogenase B (NAD(+)), catalytic subunit (B3E4T4)

Literature: PMID:10529184, PMID:4343805, PMID:11188687, PMID:10956027, PMID:15157083, PMID:10545205, PMID:8021180, PMID:8910599
